Modelling Intracellular Calcium Cycling in Ventricular Myocytes (CellML model, repository biosimulations/biosimulations-physiome)

Publication: PMID 14645059

This is the original unchecked version of the model imported from the previous CellML model repository, 24-Jan-2006.
Cardiac myocyte contraction is stimulated by a rise in the concentration of intracellular calcium ([Ca2+]i), which in turn is due to the coordinated release of calcium from the sarcoplasmic reticulum (SR) via ryanodine receptors (RyR). These receptors are close to the L-type calcium channels in the cell surface membrane, and when the cell is depolarised, the calcium that enters the cell through the L-type channels is confined within a microdomain (the dyadic junction). The RyR then sense this increase in [Ca2+]i and respond by opening and releasing more calcium from the SR in a process known as calcium-induced calcium releases (CICR). The cell's contractile elements are activated by this increase in [Ca2+]i and the cell contracts. A calcium-activated uptake pump then pumps calcium back into the SR. This interaction between membrane potential and intracellular calcium cycling forms the basis of excitation-contraction (EC) coupling. The calcium system is driven by an action potential waveform that is itself dependent on the dynamics of the calcium system.
There have been several efforts to mathematically model intracellular calcium dynamics, such as:
Modelling the Functional Ca2+ Release Unit, 1999, Rice et al., 1999
Model of Ryanodine Receptor Gating in Cardiac Muscle, 1999, Stern et al.
Sobie et al. Mechanism of Cardiac Ca2+ Spark Termination, 2002
which focus on the detailed calcium dynamics within the dyadic junction. Several authors have developed models of calcium cycling at the whole cell level, including:
Luo-Rudy Ventricular Model II (dynamic), 1994
Jafri-Rice-Winslow Ventricular Model, 1998
Snyder et al., Cardiocyte Ca2+ Dynamics, 2000
However, some of these models are lacking in physiological detail; for example, some ignore intracellular calcium compartmentation, or they overlook the fact that calcium release from the SR is in fact the summation of several discrete events.
In the publication described here, Shiferaw et al. present a new model of EC coupling in ventricular myocytes (see below). In contrast to the previously published models this one represents calcium release from the SR as a summation of elementary release events that correspond to calcium sparks. In addition, the model includes features that are absent in the earlier models, such as:
a description of intracellular sodium accumulation;
compartmentation of myoplasm into a submembrane space near the sarcolemma, and the rest of the myoplasm; and
a calcium diffusional delay between the network SR (NSR) and the junctional SR (JSR)
The model has been described here in CellML (the raw CellML description of the Shiferaw et al. 2003 model can be downloaded in various formats as described in ).
The complete original paper reference is cited below:
Model of Intracellular Calcium Cycling in Ventricular Myocytes, Y. Shiferaw, M. A. Wantanabe, A. Garfinkel, J. N. Weiss, and A. Karma, 2003, Biophysical Journal, 85, 3666-3686. PubMed ID: 14645059

Component Ca_concentration_in_the_dyadic_space
  values: alpha = 50
  d(cp)/dtime = alpha * (I_rel - I_d + i_Ca)
Component Ca_concentration_in_the_local_JSR
  d(cf_jsr)/dtime = I_tr - I_rel
Component release_current
  values: gs = 120 first order rate constant, cp_ = 65 micromolar, kd = 0.5 third order rate constant
  I_rel = gs * a * (cf_jsr - cp)
  d(a)/dtime = (a_infinity - a) / tau_a
  a_infinity = cp^2 / (cp^2 + cp_^2)
  tau_a = 1 / (kd * (cp^2 + cp_^2))
Component diffusion_current
  values: tau_p = 0.0025 second
  I_d = (cp - cs) / tau_p
Component transfer_current
  values: tau_tr = 0.05 second
  I_tr = (cf_nsr - cf_jsr) / tau_tr
Component L_type_Ca_channel
  values: ko = 8 first order rate constant, tau_q = 10 millisecond, i_Ca_ = 25 micromolar per coulomb cm, P_Ca = 0.00054 cm per second, cs_ = 0.5 micromolar
  I_Ca = M * Po * i_Ca
  Po = d_infinity * f * q
  q_infinity = 1 / (1 + (cs / cs_)^gamma)
  tau_q = q_infinity / ko
  alpha_q = q_infinity / tau_q
  beta_q = (1 - q_infinity) / tau_q
  d(q)/dtime = alpha_q * (1 - q) - beta_q * q
  i_Ca = i_Ca_ * P_Ca * 4 * V * F^2 / (R * T) * (cs * exp(2 * V * F^2 / (R * T)) - 0.341 * Cao) / (exp(2 * V * F^2 / (R * T)) - 1) / M
Component L_type_Ca_channel_d_gate
  values: tau_d = 4 millisecond
  alpha_d = d_infinity / tau_d
  d_infinity = 1 / (1 + exp((-(V - 5)) / 6.24))
  beta_d = (1 - d_infinity) / tau_d
  d(d)/dtime = alpha_d * (1 - d) - beta_d * d
Component L_type_Ca_channel_f_gate
  values: tau_f = 30 millisecond
  alpha_f = f_infinity / tau_f
  f_infinity = 1 / (1 + exp((V + 35) / 8.6))
  beta_f = (1 - f_infinity) / tau_f
  d(f)/dtime = alpha_f * (1 - f) - beta_f * f
Component Na_Ca_exchanger
  values: K_NaCa = 20000 flux, K_mNa = 87.5 millimolar, K_mCa = 1.38 millimolar, K_sat = 0.1, eta = 0.35
  I_NaCa = K_NaCa * 1 / (K_mNa^3 + Nao^3) * 1 / (K_mCa + Cao) * 1 / (1 + K_sat * exp((eta - 1) * V * F / (R * T))) * (exp(eta * V * F / (R * T)) * Nai^3 * Cao - exp((eta - 1) * V * F / (R * T)) * Nao^3 * cs)
Component uptake_current
  values: vup = 250 flux, cup = 0.5 micromolar
  I_up = vup * ci^2 / (ci^2 + cup^2)
Component calcium_buffering
  values: kT_on = 32.7 second order rate constant, kT_off = 19.6 first order rate constant, BT = 70 micromolar, BSR = 47 micromolar, BCd = 24 micromolar, KSR = 0.6 micromolar, KCd = 7 micromolar
  d(CaTi)/dtime = I_trpn_i
  I_trpn_i = kT_on * ci * (BT - CaTi) - kT_off * CaTi
  beta_ci = (1 + BSR * KSR / (ci + KSR)^2 + BCd * KCd / (ci + KCd)^2)^(-1)
  d(CaTs)/dtime = I_trpn_s
  I_trpn_s = kT_on * cs * (BT - CaTs) - kT_off * CaTs
  beta_cs = (1 + BSR * KSR / (cs + KSR)^2 + BCd * KCd / (cs + KCd)^2)^(-1)
Component Ca_concentration_in_the_submembrane_space
  values: vi = 0.0001 microlitre, vs = 1e-05 microlitre
  d(cs)/dtime = beta_cs * (vi / vs * (I_r - ((cs - ci) / taus + I_Ca) + I_NaCa) - I_trpn_s)
Component Ca_concentration_in_the_cytosol
  d(ci)/dtime = beta_ci * ((cs - ci) / taus - (I_up + I_trpn_i))
Component total_Ca_concentration_in_the_SR
  d(cj)/dtime = I_up - I_r
Component average_Ca_concentration_in_unrecruited_JSR_compartments
  values: taua = 50 millisecond
  d(cj_)/dtime = (cj - cj_) / taua
Component Ca_flux_out_of_the_SR
  values: taur = 20 millisecond, g = 15000 sparks per micromolar, u = 11.3 first order rate constant
  I_r = -g * I_Ca * Q * I_r / taur
  N = -g * I_Ca * A
  Q = {0 if cj_ < 50 and cj_ > 0; cj_ - 50 if cj_ < 115 and cj_ >= 50; u * cj_ + s if cj_ >= 115}
Component membrane
  values: Vmin = -80 millivolt, Vmax = 30 millivolt, a = 0.666667
  V = {Vmin + (Vmax - Vmin) * (1 - ((time - m * T) / (m * T))^2)^0.5 if time <= m * T + x * T and time >= m * T; Vmin if time < (m + 1) * T and time > m * T + x * T}
  x = a / (a + T)
Component intracellular_Na_concentration
  Nai = a / (1 + b * T^0.5)
Component physical_constants_and_ionic_concentrations
  values: Nao = 140 millimolar, Cao = 1.8 millimolar, R = 8.314 joule per mole kelvin, T = 310 kelvin, F = 96500 coulomb per mole, taus = 10 millisecond